Regulon: Bamb_4155 regulon
Species: Burkholderia vietnamiensis G4
Database: RegPrecise 3
Biological process: Sugar utilization
Regulator family: LacI
Regulator locus tag: Bcep1808_5290
Regulog: Bamb_4155 - Burkholderia
Regulator type: Transcription factor
Regulation mode: repressor
Size: 3 genes in 1 operons
Method: comparative genomics reconstruction; positions are relative to the first gene's start codon

Regulated operons:
Operon Bamb_4158-Bamb_4157-Bamb_4156
  Site: CGCTGCACACGTGTGCAGTG at -59 (score 7.1)
  Bamb_4158 (Bcep1808_5293): Sugar ABC transporter, substrate-binding protein
  Bamb_4157 (Bcep1808_5292): Sugar ABC transporter, permease protein 2
  Bamb_4156 (Bcep1808_5291): Sugar ABC sugar transporter, inner membrane subunit
